ATP synthase protein 8 (gene MT-ATP8, UniProt P03928, HMDBP01315); also called A6L, F-ATPase subunit 8

Organism: Homo sapiens
Type: enzyme
Location: Mitochondrion membrane; Single-pass membrane protein
General function: Involved in hydrogen ion transmembrane transporter activity
Specific function: Mitochondrial membrane ATP synthase (F(1)F(0) ATP synthase or Complex V) produces ATP from ADP in the presence of a proton gradient across the membrane which is generated by electron transport complexes of the respiratory chain. F-type ATPases consist of two structural domains, F(1) - containing the extramembraneous catalytic core and F(0) - containing the membrane proton channel, linked together by a central stalk and a peripheral stalk. During catalysis, ATP synthesis in the catalytic domain of F(1) is coupled via a rotary mechanism of the central stalk subunits to proton translocation. Part of the complex F(0) domain. Minor subunit located with subunit a in the membrane
Domains: ATP-synt_8 (PF00895)

Associated metabolites:
Adenosine triphosphate; ADP; Phosphate; Water

Gene Ontology:
Component: mitochondrial proton-transporting atp synthase complex, coupling factor f(o); membrane part; mitochondrial membrane part; cell part
Function: transmembrane transporter activity; substrate-specific transmembrane transporter activity; ion transmembrane transporter activity; cation transmembrane transporter activity; inorganic cation transmembrane transporter activity; monovalent inorganic cation transmembrane transporter activity; hydrogen ion transmembrane transporter activity; transporter activity
Process: nucleobase, nucleoside and nucleotide metabolic process; atp biosynthetic process; purine nucleotide biosynthetic process; nucleotide metabolic process; nucleoside phosphate metabolic process; atp synthesis coupled proton transport; nucleobase, nucleoside, nucleotide and nucleic acid metabolic process; cellular nitrogen compound metabolic process; nitrogen compound metabolic process; metabolic process; purine nucleoside triphosphate biosynthetic process; purine ribonucleoside triphosphate biosynthetic process; purine nucleotide metabolic process

References:
PMID 19608861, PMID 7219534, PMID 7530363, PMID 12949126, PMID 11130070, PMID 12840039, PMID 14760490, PMID 1757091, PMID 9461455